aminoacetone
organism not stated, Comparative Toxicogenomics Database, MeSH C006495

Aminoacetone results in decreased activity of protein:
- CP (PMID 14703801)

Aminoacetone results in increased metabolism of protein:
- FTH1 (PMID 14703801)

Interactions in context:
- XDH protein results in increased oxidation of aminoacetone (PMID 11559049)
